Organism: Homo sapiens

Regulation collected from pathway and interaction resources:
FOXP3 (Forkhead box protein P3) regulates transcription of [this gene product] [HTRIdb; PMID 20554955]

Intercellular roles and location: cell surface, cell surface enzyme, ecm, plasma membrane, transmembrane

Target: ENPP6
Identifier: Q6UWR7
Protein name: Glycerophosphocholine cholinephosphodiesterase ENPP6